Caption: The size of the circles represents the number of genes enriched in each pathway. The adjusted P-value ≤0.05 was set as the cutoff.
Paper: Comparative analysis of protein-protein interaction networks in metastatic breast cancer. Hossein Hozhabri, et al. PLoS One. 2022;17(1):e0260584. PMC8769308, F6
Pathway figure: Kyoto Encyclopedia of Genes and Genomes (KEGG) enrichment analysis for all function clusters of the brain and lung metastases network
